Pathway figure: A molecular mechanism whereby cAMP inhibits T cell function
Paper: Activation of the Cooh-Terminal Src Kinase (Csk) by Camp-Dependent Protein Kinase Inhibits Signaling through the T Cell Receptor. Torkel Vang, et al. J Exp Med. 2001 Feb 19;193(4):497-508. PMC2195911, Figure 10
Candidate Homo sapiens genes, from OCR of the figure and alias matching: CD4, LCK, CSK

Caption: Model for a molecular mechanism whereby cAMP inhibits T cell function. Activation of adenylyl cyclase (AC), e.g., by binding of ligands such as adrenalin and PGE2 to G protein–coupled receptors (R), turns on a regulatory pathway assembled in lipid rafts that involves phosphorylation of Csk at S364 by PKA type I leading to activation of Csk. Activated Csk then phosphorylates and turns off Lck, and T cell activation is inhibited by the absence of ζ chain phosphorylation. Lipid raft association of Csk through interaction with phosphotyrosine Y314 in Cbp/Y317 in PAG and of PKA by interaction with A-kinase anchoring proteins and/or other docking proteins spatially facilitates modulation of T cell activation processes in lipid rafts by this inhibitory pathway.
